Regulon: liaR regulon
Organism: Bacillus subtilis 168
Source: SubtiWiki
two-component response regulator
Regulator gene: two-component response regulator [YvqE] responding to cell wall stress
Locus: BSU_33080

Activated targets (10):
Operon yhcY-yhcZ-yhdA
  - yhcY (BSU_09320), two-component sensor kinase
  - yhcZ (BSU_09330), two-component response regulator
  - yhdA (BSU_09340), NADPH-dependent FMN oxidoreductase
Operon liaI-liaH
  - liaI (BSU_33130), membrane anchor for LiaH
  - liaH (BSU_33120), accessory subunit of the TatAY-TatCY protein secretion complex
Operon liaG-liaF-liaS-liaR
  - liaG (BSU_33110), unknown
  - liaF (BSU_33100), negative effector of LiaS
  - liaS (BSU_33090), two-component sensor kinase
  - liaR (BSU_33080), two-component response regulator
- ydhE (BSU_05720), unknown
